NsrR - Ralstonia
Ralstonia, RegPrecise 3

Biological process: Nitrosative stress response
Effector: Nitric oxide
Regulator family: Rrf2
Regulator type: Transcription factor
Regulation mode: repressor
Genomes: Cupriavidus taiwanensis (2 genes); Ralstonia eutropha JMP134 (2 genes); Ralstonia metallidurans CH34 (4 genes); Ralstonia solanacearum GMI1000 (8 genes); Ralstonia eutropha H16 (2 genes); Ralstonia pickettii 12J (9 genes)
Most common sites: CTTGCATCCTAGATGCATC, CATGCATATTTTCTGCATG, CTTGCATTTGAAATGCCGC, CATGCATTTTGTTTGCATG, GATGCAATTTAAATGCATC, CTTGCATTGGCGATGCACG

Regulated gene orthologs, most conserved first:
- nsrR (Nitrite-sensitive transcriptional repressor NsrR): 6 of 6 genomes (RALTA_A2987, Reut_A3220, Rmet_3383, RS01705, H16_A3534, Rpic_3608)
- hmp (Flavohemoprotein (Hemoglobin-like protein) (Flavohemoglobin) (Nitric oxide dioxygenase) (EC 1.14.12.17)): 6 of 6 genomes (RALTA_A2986, Reut_A3219, Rmet_3382, RS01706, H16_A3533, Rpic_3609)
- PF10006 (hypothetical protein, PF10006): 3 of 6 genomes (Rmet_4922, RS03037, Rpic_4014)
- nnrS (NnrS protein involved in response to NO): 3 of 6 genomes (Rmet_5307, RS01707, Rpic_3610)
- nirK (Copper-containing nitrite reductase (EC 1.7.2.1)): 2 of 6 genomes (RS03038, Rpic_4015)
- PF03781 (Probable signal peptide protein, PF03781): 2 of 6 genomes (RS03039, Rpic_4016)
- PF02630 (electron transport protein SCO1/SenC): 2 of 6 genomes (RS03040, Rpic_4017)
- norB (Nitric-oxide reductase (EC 1.7.99.7), quinol-dependent): 2 of 6 genomes (RSp1505, Rpic_4013)
- PHG233 (Hemerythrin HHE cation binding domain protein): 1 of 6 genomes (Rpic_2508)
